Reaction: Reduced glutathione + Dichloromethane <-> HCl + S-Chloromethyl glutathione (SABIO-RK)

Homo sapiens: glutathione transferase (EC 2.5.1.18), GSTT1 (P30711). Source: Analysis of the kinetic mechanism of haloalkane conjugation by mammalian theta-class glutathione transferases (PMID 14615977).
  Reduced glutathione + Dichloromethane => HCl + S-Chloromethyl glutathione; recombinant; concentration(Dichloromethane) 0.16 M, concentration(Reduced glutathione) 0 to 0.002 M, Km(Reduced glutathione) 0.00014 M
Rattus norvegicus: glutathione transferase (EC 2.5.1.18), Gstt1 (Q01579). Source: Analysis of the kinetic mechanism of haloalkane conjugation by mammalian theta-class glutathione transferases (PMID 14615977).
  Reduced glutathione + Dichloromethane => S-Chloromethyl glutathione + HCl; recombinant; concentration(Reduced glutathione) 0 to 0.002 M, Km(Reduced glutathione) 0.00014 M, concentration(Dichloromethane) 0.16 M